MNXR100509: tetrahydromethanopterin synthesis reaction 12

Reaction: ATP + 7,8-dihydropterin-6-ylmethyl-1-(4-aminophenyl)-1-deoxy-5-[1-A-D-ribofuranosyl 5'-phosphate]-D-ribitol = ADP + 7,8-dihydropterin-6-ylmethyl-1-(4-aminophenyl)-1-deoxy-5-[1-A-D-ribofuranosyl 5'-diphosphate]-D-ribitol
Not balanced or not checked.
Compounds:
- ATP (MNXM3; chebi:30616), C10H12N5O13P3, charge -4, SMILES NC1=NC=NC2=C1N=CN2[C@@H]1O[C@H](COP(=O)([O-])OP(=O)([O-])OP(=O)([O-])[O-])[C@@H](O)[C@H]1O
- 7,8-dihydropterin-6-ylmethyl-1-(4-aminophenyl)-1-deoxy-5-[1-A-D-ribofuranosyl 5'-phosphate]-D-ribitol (MNXM6961; biggM:dhadrpr)
- ADP (MNXM40333; chebi:456216), C10H12N5O10P2, charge -3, SMILES NC1=NC=NC2=C1N=CN2[C@@H]1O[C@H](COP(=O)([O-])OP(=O)([O-])[O-])[C@@H](O)[C@H]1O
- 7,8-dihydropterin-6-ylmethyl-1-(4-aminophenyl)-1-deoxy-5-[1-A-D-ribofuranosyl 5'-diphosphate]-D-ribitol (MNXM6960; biggM:dhadrdpr)

The same reaction in each source database:
- BiGG H4MPTS12: ADP C10H12N5O10P2 + 7,8-dihydropterin-6-ylmethyl-1-(4-aminophenyl)-1-deoxy-5-[1-A-D-ribofuranosyl 5'-diphosphate]-D-ribitol = ATP C10H12N5O13P3 + 7,8-dihydropterin-6-ylmethyl-1-(4-aminophenyl)-1-deoxy-5-[1-A-D-ribofuranosyl 5'-phosphate]-D-ribitol
- ModelSEED rxn10547 (tetrahydromethanopterin synthesis reaction 12; H4MPTS12): ATP + 7,8-dihydropterin-6-ylmethyl-1-(4-aminophenyl)-1-deoxy-5-[1-A-D-ribofuranosyl 5'-phosphate]-D-ribitol = ADP + 7,8-dihydropterin-6-ylmethyl-1-(4-aminophenyl)-1-deoxy-5-[1-A-D-ribofuranosyl 5'-diphosphate]-D-ribitol
